# Cytoplasmic tyrosine-protein kinase BMX (gene BMX, UniProt P51813, HMDBP01238); also called Bone marrow tyrosine kinase gene in chromosome X protein, ETK, Epithelial and endothelial tyrosine kinase, NTK38

Organism: Homo sapiens
EC: 2.7.10.2
Location: Cytoplasm (Probable)
General function: Involved in protein kinase activity
Specific function: Activity is required for interleukin 6 (IL-6) induced differentiation. May play a role in the growth and differentiation of hematopoietic cells. May be involved in signal transduction in endocardial and arterial endothelial cells
Domains: PH (PF00169), SH2 (PF00017), Pkinase_Tyr (PF07714), BTK (PF00779)

## Associated metabolites
Adenosine triphosphate; ADP

## Gene Ontology
Function: cation binding; protein kinase activity; protein tyrosine kinase activity; non-membrane spanning protein tyrosine kinase activity; nucleoside binding; ion binding; metal ion binding; binding; catalytic activity; transition metal ion binding; zinc ion binding; transferase activity; transferase activity, transferring phosphorus-containing groups; kinase activity; purine nucleoside binding; adenyl nucleotide binding; adenyl ribonucleotide binding; atp binding; protein binding
Process: biological regulation; metabolic process; regulation of biological process; signal transduction; regulation of cellular process; cellular metabolic process; phosphorus metabolic process; protein amino acid phosphorylation; phosphate metabolic process; phosphorylation; signaling pathway; signaling; intracellular signaling pathway

## References
PMID 15489334, PMID 15772651, PMID 17344846, PMID 7970727, PMID 9520419, PMID 12573241, PMID 11877430